Reaction class: C1x-C1y:*-O2x:C2y+N1x-C1y+N4y; C2y-C1y:N2x+*-*+O1a:C1c+C1x-C1y+C1y; N1x-N4y:*-C8x:C1x+C8y-C1y+C8y; N2x-N5x:C2y+*-*+C8x:C8y-C8y; O2x-O2x:P1b+*-*+C1y:C1y-C1y; P1b-P1b:O2x+*-*+O2c:O1c+O1c+O2x-O1c+O1c+O2b
KEGG reaction class RC03131 (atom-type changes at the reaction centre, the different atoms and the matched atoms)

Substrate-product pairs
- GTP / 7,8-Dihydroneopterin 2',3'-cyclic phosphate

Reactions
- GTP + H2O <=> 7,8-Dihydroneopterin 2',3'-cyclic phosphate + Formate + Diphosphate (R10348)
